MNXR129703: muconate cycloisomerase

Reaction: Methylmuconolactone = (2Z,4Z)-2-methylmuconate
Not balanced or not checked.
Compounds:
- Methylmuconolactone (MNXM164915; sabiorkM:25328), C7H8O2, charge 0, SMILES CC1=CC=CCOC1=O
- (2Z,4Z)-2-methylmuconate (MNXM734640; chebi:231624), C7H6O4, charge -2, SMILES C/C(=C/C=C\C(=O)[O-])C(=O)[O-]
EC numbers: 5.5.1.1 (muconate cycloisomerase)

The same reaction in each source database:
- SABIO-RK 10422: 2-Methyl-cis,cis-muconate = Methylmuconolactone
